5 reactions in ModelSEED biochemistry, ordered through shared intermediates.

1. beta-Carotene <=> 9-cis-beta-carotene
  beta-carotene isomerase, rxn37739; EC 5.2.1.-, 5.2.1.14; dG'0 0.0 +/- 0.0 kcal/mol (eQuilibrator)
2. O2 + 9-cis-beta-carotene => beta-Ionone + 9-cis-10'-apo-beta-carotenal
  9-cis-beta-carotene 9',10'-cleavage dioxygenase, rxn37740; EC 1.13.11.-, 1.13.11.68
3. 2 O2 + 9-cis-10'-apo-beta-carotenal => carlactone + (2E,4E,6E)-7-hydroxy-4-methylhepta-2,4,6-trienal
  9-cis-10'-apo-beta-carotenal cleavage dioxygenase, rxn37741; EC 1.13.11.-, 1.13.11.69
4. O2 + Acceptor + carlactone <=> H+ + Donor-H2 + carlactone carboxylate
  RXN-13644.c, rxn37742
5. H+ + Acceptor + carlactone carboxylate <=> 5-Deoxystrigol + Donor-H2
  unnamed reaction, rxn46314

These steps belong to the MetaCyc pathway 5-deoxystrigol biosynthesis.
Classes: Plant Hormone Biosynthesis; Hormone Biosynthesis